Differentially expressed genes in p53 signaling pathway
LincRNA-p21 leads to G1 arrest by p53 pathway in esophageal squamous cell carcinoma. Ying Zhang, et al. Cancer Manag Res. 2019;11:6201-6214. PMC6613612, Figure 7

Differentially expressed genes in p53 signaling pathway. Red rectangles mean differentially expressed genes.

Automatic matches of the figure's words to Homo sapiens gene names (unchecked): SERPINB5, MDM2, CCNE2, BAX, BID, GADD45A, CHEK1, CHEK2, CASP3, CASP9, CCND3, TNFRSF10B, CCND1, CCND2, ADGRB1, PTEN, BBC3, KRAS, MYC, PMAIP1, CDKN2A, ST13, TP53, CCNE1, E2F1, FAS, PIGS, AIFM2, ATM, ATR, HRAS, NRAS, RPRM, SHISA5, SIAH1, TSC2, RRM2B, PRSS55, SERPINE1, PERP
